# Fatty Acid Oxidation (Butanoate) (SMP0001033, PW001017)

Organism: Escherichia coli
Category: Metabolite Pathway / Metabolic

## Description
Fatty acid oxidation is also known as beta-oxidation. Fatty acids are an important energy source because they are anhydrous and can be reduced. Fatty acids are good sources of energy as they yield more energy than carbohydrates. The fatty acid oxidation pathway degrades fatty acids into acetyl-CoA under anaerobic and aerobic conditions. Enzymes of this pathway can process short and long chain fatty acids. The first step in the pathway is the conversion of acyl-CoA to enoyl-CoA. The pathway continues in a cycle, each turn removing two carbon atoms from the input acyl-CoA to produce acetyl-CoA. Each turn also produces NADH.

## Proteins
3-ketoacyl-CoA thiolase (fadA, P21151); Short-chain-fatty-acid--CoA ligase (fadK, P38135); Fatty acid oxidation complex subunit alpha (fadB, B7L9A7); 3-ketoacyl-CoA thiolase_ (fadI, P76503); 2,3-dehydroadipyl-CoA hydratase (paaF, P76082); Fatty acid oxidation complex subunit alpha_ (fadJ, P77399)

## Metabolites
3-Hydroxybutyryl-CoA; Acetoacetyl-CoA; Acetyl-CoA; Adenosine triphosphate; Butyric acid; Butyryl-CoA; Coenzyme A; Crotonoyl-CoA; Hydrogen Ion; NAD; NADH; Reduced electron-transfer flavoprotein; Succinyl-CoA; Water; an oxidized electron-transfer flavoprotein

## Reactions and transport
1. Coenzyme A + Butyric acid + Adenosine triphosphate => Butyryl-CoA + Adenosine triphosphate; enzyme: Short-chain-fatty-acid--CoA ligase (fadK)
2. an oxidized electron-transfer flavoprotein + Hydrogen Ion + Butyryl-CoA => Crotonoyl-CoA + Reduced electron-transfer flavoprotein; spontaneous
3. Crotonoyl-CoA => 3-Hydroxybutyryl-CoA + Water; enzyme: 2,3-dehydroadipyl-CoA hydratase (paaF)
4. 3-Hydroxybutyryl-CoA + NAD => NADH + Hydrogen Ion + Acetoacetyl-CoA; enzyme: 2,3-dehydroadipyl-CoA hydratase (paaF)
5. Coenzyme A + Acetoacetyl-CoA => Succinyl-CoA + Acetyl-CoA; enzyme: acetyl-CoA C-acyltransferase (fadA, fadI)
6. 3-Hydroxybutyryl-CoA => Crotonoyl-CoA; enzyme: Fatty acid oxidation complex subunit alpha (fadB), FadJ component of anaerobic fatty acid oxidation complex (fadJ)

## Linked pathways
fatty acid oxidation (hexanoate) (SMP01035)

## References
PMID 12535077, PMID 6271734, PMID 15213221, PMID 9748275, PMID 9097039, PMID 9278503, PMID 16738553, PMID 9205837, PMID 2191949, PMID 2204034, PMID 1699931, PMID 9098055